Pathway figure: Signaling pathways that may be triggered by cellular apoptosis and necrosis during intestinal I/R
Paper: Targeting cell death pathways in intestinal ischemia-reperfusion injury: a comprehensive review. Fei Wang, et al. Cell Death Discov. 2024;10(NA). PMC10912430, F3
Possible Homo sapiens genes, matched automatically to the figure's text: PKD1, SIRT3, MAPK13, TRAF3, PRDX3, PIN1, PINK1, HDAC3, ICAM1, BAX, FAS

Caption: The up/down arrows represent an increase/decrease in the expression of the gene during intestinal I/R injury. Arrows of the same color represent the same signaling pathway. I/R ischemia-reperfusion, miRNA microRNA, AMPK AMP-activated protein kinase, PKD1 polycystic kidney disease 1, ICAM-1 intercellular cell adhesion molecule-1, IL-1 Interleukin-1, IL-6 Interleukin-6, PINK1 Putative kinase 1, HDAC3 Histone deacetylase 3, Pin1 peptidyl-prolyl cis-trans isomerase, p66Shc 66 kDa isoform of the adapter molecule ShcA, PRDX3 peroxiredoxin 3, MAPKA mitogen-activated protein kinase, TRAF3 TNF receptor-associated factor 3, TAK1 TGF-α-activated kinase 1, Bax Bcl-2-associated X protein, Bcl-2 B-cell lymphoma 2, PARP Poly ADP-ribose polymerase, HSPs Heat Shock Proteins
